MNXR135213: GDP-D-mannuronate:alginate D-mannuronyltransferase

Reaction: GDP (MNXM1103285) = GDP-alpha-D-mannuronate (MNXM732694)
Not balanced or not checked.
Compounds:
- GDP (MNXM1103285; chebi:58189), C10H12N5O11P2, charge -3, SMILES NC1=NC2=C(N=CN2[C@@H]2O[C@H](COP(=O)([O-])OP(=O)([O-])[O-])[C@@H](O)[C@H]2O)C(=O)N1
- GDP-alpha-D-mannuronate (MNXM732694; chebi:84886), C16H20N5O17P2, charge -3, SMILES NC1=NC2=C(N=CN2[C@@H]2O[C@H](COP(=O)([O-])OP(=O)([O-])O[C@H]3O[C@H](C(=O)[O-])[C@@H](O)[C@H](O)[C@@H]3O)[C@@H](O)[C@H]2O)C(=O)N1
EC numbers: 2.4.1.33 (mannuronan synthase)

The same reaction in each source database:
- ModelSEED rxn06318 (GDP-D-mannuronate:alginate D-mannuronyltransferase; GDP-D-mannuronate:Poly(beta-D-mannuronate) beta-D-mannuronyltransferase; R03129; alginate synthase; mannuronosyl transferase): GDP-D-mannuronate = GDP
